MNXR97267: Digalactosyldiacylglycerol synthase (n-C18 0)

Reaction: UDP (MNXM1102128) + Digalactosyl-diacylglycerol(n-C18 0) (MNXM147089) = UDP-alpha-D-galactose (MNXM1104754) + 1,2-Diacyl-3-beta-D-galactosyl-sn-glycerol (n-C18 0) (MNXM146471)
Not balanced or not checked.
Compounds:
- UDP (MNXM1102128; chebi:58223), C9H11N2O12P2, charge -3, SMILES O=C1C=CN([C@@H]2O[C@H](COP(=O)([O-])OP(=O)([O-])[O-])[C@@H](O)[C@H]2O)C(=O)N1
- Digalactosyl-diacylglycerol(n-C18 0) (MNXM147089; biggM:dgdg180)
- UDP-alpha-D-galactose (MNXM1104754; chebi:66914), C15H22N2O17P2, charge -2, SMILES O=C1C=CN([C@@H]2O[C@H](COP(=O)([O-])OP(=O)([O-])O[C@H]3O[C@H](CO)[C@H](O)[C@H](O)[C@H]3O)[C@@H](O)[C@H]2O)C(=O)N1
- 1,2-Diacyl-3-beta-D-galactosyl-sn-glycerol (n-C18 0) (MNXM146471; biggM:mgdg180)

The same reaction in each source database:
- BiGG DGDG180 (Digalactosyldiacylglycerol synthase (n-C18 0)): UDP C9H11N2O12P2 + Digalactosyl-diacylglycerol(n-C18 0) = UDPgalactose + 1,2-Diacyl-3-beta-D-galactosyl-sn-glycerol (n-C18 0)
